# Gustducin-positive cells
Organism: Homo sapiens
Source: UniProt tissue, tissue

Members (23):
1. TAS2R1, TAS2R10, TAS2R13, TAS2R14, TAS2R19, TAS2R20, TAS2R3, TAS2R30, TAS2R31, TAS2R38, TAS2R39, TAS2R4, TAS2R40, TAS2R41, TAS2R43, TAS2R45, TAS2R46, TAS2R5, TAS2R50, TAS2R60, TAS2R7, TAS2R8, TAS2R9